A KEGG ortholog group

## Reactions catalysed
* ATP + D-Fructose 6-phosphate <=> ADP + D-Fructose 1,6-bisphosphate (R00756)
* Diphosphate + D-Fructose 6-phosphate <=> Orthophosphate + D-Fructose 1,6-bisphosphate (R00764)
* Diphosphate + beta-D-Fructose 6-phosphate <=> Orthophosphate + beta-D-Fructose 1,6-bisphosphate (R02073)
* D-Tagatose 6-phosphate + ATP <=> D-Tagatose 1,6-bisphosphate + ADP (R03236)
* ATP + beta-D-Fructose 6-phosphate <=> ADP + beta-D-Fructose 1,6-bisphosphate (R04779)

## Pathways
* Glycolysis / Gluconeogenesis (map00010)
* Pentose phosphate pathway (map00030)
* Fructose and mannose metabolism (map00051)
* Galactose metabolism (map00052)
* Methane metabolism (map00680)
* Metabolic pathways (map01100)
* Biosynthesis of secondary metabolites (map01110)
* Microbial metabolism in diverse environments (map01120)
* Carbon metabolism (map01200)
* Biosynthesis of amino acids (map01230)

## Modules
* Glycolysis (Embden-Meyerhof pathway), glucose => pyruvate (M00001)
* Formaldehyde assimilation, ribulose monophosphate pathway (M00345)

## Functional classification
* Enzymes > 2. Transferases > 2.7  Transferring phosphorus-containing groups > 2.7.1  Phosphotransferases with an alcohol group as acceptor > 2.7.1.11  6-phosphofructokinase
* Enzymes > 2. Transferases > 2.7  Transferring phosphorus-containing groups > 2.7.1  Phosphotransferases with an alcohol group as acceptor > 2.7.1.90  diphosphate---fructose-6-phosphate 1-phosphotransferase

Name of this ortholog: ATP-dependent phosphofructokinase / diphosphate-dependent phosphofructokinase
KEGG ortholog K21071
Symbol: pfk, pfp
EC: 2.7.1.11, 2.7.1.90

## Genes in model organisms
* Mycobacterium tuberculosis H37Rv: pfkA
* Synechocystis sp. PCC 6803: pfkA

## Cross-references
* COG: COG0205
* GO: 0003872 0047334

## References
* Alves AM et al. Characterization and phylogeny of the pfp gene of Amycolatopsis methanolica encoding PPi-dependent phosphofructokinase. J Bacteriol 178:149-55 (1996) PMID:8550409
* Alves AM et al. Identification of ATP-dependent phosphofructokinase as a regulatory step in the glycolytic pathway of the actinomycete Streptomyces coelicolor A3(2). Appl Environ Microbiol 63:956-61 (1997) PMID:9055413
* Siebers B et al. PPi-dependent phosphofructokinase from Thermoproteus tenax, an archaeal descendant of an ancient line in phosphofructokinase evolution. J Bacteriol 180:2137-43 (1998) PMID:9555897 [EC:2.7.1.90]
